Interplay of players involved in the progression of MASLD and ALD
Understanding Liver and Digestive Diseases: A Paved Road to Improve Diagnosis, Management, and Treatment. Ina Bergheim, et al. Explor Dig Dis. 2026;5(NA). PMC13056384, F1

Interplay of players involved in the progression of MASLD and ALD.Consumption of high nutrients diets and alcohol converge in common mechanisms that synergize to induce the overall phentypic changes of MASLD and ALD, as well as MetALD. The ingestion of dietary fats and the oxidative metabolism of ethanol alter ER inducing ER stress, which emerges as a critical trigger to cause increased de novo lipogenesis, including free fatty acids and cholesterol via activation of transcription factors SREBP1c and SREBP2, respectively, with the ultimate impact in the onset of hepatic steatosis. ER stress in turn induces STARD1 expression, which translocates cholesterol to the mitochondrial inner membrane for metabolism by CYP27A1 to generate the oxysterol 27-hydroxycholesterol that acts as the precursor of the primary bile acid, chenodeoxycholi acid (CDCA). ER stress blocks the expression of CYP7A1, the rate-limiting step in the synthesis of bile acids through the classic pathway, causing the reprogramming of bile acid metabolism from the classic to the alternative pathway. Besides the stimulation of CDCA, the translocation of cholesterol to mitochondria, impairs mitochondrial function and antioxidant defense stimulating the generation of reactive oxygen species (ROS). Defects in autophagy by alterations of the function of lysosomes in part by changes in their physico-chemical properties lead to impairment of lipophagy and mitophagy, perpetuating the induction of steatosis and mitochondrial dysfunction. In addition, the increase in cholesterol content impairs the function of immune cells particularly CD8+ lymphocytes.The figure was generated by BioRender under the agreement number SN298QD1XP
